Purine and Pyrimidine Biosynthesis in Escherichia coli W
Subsystem of iWFL_1372, a genome-scale metabolic model of Escherichia coli W. It holds 26 reactions and 23 genes.

- 5-amino-1-(5-phospho-D-ribosyl)imidazole-4-carboxylate <-> 5-phosphoribosyl-5-carboxyaminoimidazole in the cytosol. Phosphoribosylaminoimidazole carboxylase (mutase rxn) (EC 5.4.99.18), encoded by purE [ECW_m0594].
- L-Aspartate + Carbamoyl phosphate -> N-Carbamoyl-L-aspartate + H+ + Phosphate in the cytosol. Aspartate carbamoyltransferase (EC 2.1.3.2), encoded by (pyrI [ECW_m4606] and pyrB [ECW_m4607]) or pyrB [ECW_m4607].
- (S)-Dihydroorotate + H2O <-> N-Carbamoyl-L-aspartate + H+ in the cytosol. Dihydroorotase (EC 3.5.2.3), encoded by pyrC [ECW_m1169].
- ATP + L-Glutamine + H2O + UTP -> ADP + CTP + L-Glutamate + 2 H+ + Phosphate in the cytosol. CTP synthase (glutamine) (EC 6.3.4.2), encoded by pyrG [ECW_m2989].
- (S)-Dihydroorotate + Ubiquinone-8 -> Orotate + Ubiquinol-8 in the cytosol. Dihydoorotic acid dehydrogenase (quinone8), encoded by pyrD [ECW_m1055].
- Orotidine 5'-phosphate + Diphosphate <-> Orotate + 5-Phospho-alpha-D-ribose 1-diphosphate in the cytosol. Orotate phosphoribosyltransferase (EC 2.4.2.10), encoded by pyrE [ECW_m3918].
- L-Glutamine + H2O + 5-Phospho-alpha-D-ribose 1-diphosphate -> L-Glutamate + Diphosphate + 5-Phospho-beta-D-ribosylamine in the cytosol. Glutamine phosphoribosyldiphosphate amidotransferase (EC 2.4.2.14), encoded by purF [ECW_m2501].
- ATP + Glycine + 5-Phospho-beta-D-ribosylamine <-> ADP + N1-(5-Phospho-D-ribosyl)glycinamide + H+ + Phosphate in the cytosol. Phosphoribosylglycinamide synthase (EC 6.3.4.13), encoded by purD [ECW_m4365].
- 10-Formyltetrahydrofolate + N1-(5-Phospho-D-ribosyl)glycinamide <-> N2-Formyl-N1-(5-phospho-D-ribosyl)glycinamide + H+ + 5,6,7,8-Tetrahydrofolate in the cytosol. Phosphoribosylglycinamide formyltransferase (EC 2.1.2.2), encoded by purN [ECW_m2723].
- ATP + N2-Formyl-N1-(5-phospho-D-ribosyl)glycinamide + L-Glutamine + H2O -> ADP + 2-(Formamido)-N1-(5-phospho-D-ribosyl)acetamidine + L-Glutamate + H+ + Phosphate in the cytosol. Phosphoribosylformylglycinamidine synthase (EC 6.3.5.3), encoded by purL [ECW_m2785].
- ATP + 2-(Formamido)-N1-(5-phospho-D-ribosyl)acetamidine -> ADP + 5-amino-1-(5-phospho-D-ribosyl)imidazole + 2 H+ + Phosphate in the cytosol. Phosphoribosylaminoimidazole synthase (EC 6.3.3.1), encoded by purM [ECW_m2722].
- 5-amino-1-(5-phospho-D-ribosyl)imidazole + ATP + Bicarbonate -> 5-phosphoribosyl-5-carboxyaminoimidazole + ADP + H+ + Phosphate in the cytosol. Phosphoribosylaminoimidazole carboxylase (EC 6.3.4.18), encoded by purK [ECW_m0593].
- 10-Formyltetrahydrofolate + 5-Amino-1-(5-Phospho-D-ribosyl)imidazole-4-carboxamide <-> 5-Formamido-1-(5-phospho-D-ribosyl)imidazole-4-carboxamide + 5,6,7,8-Tetrahydrofolate in the cytosol. Phosphoribosylaminoimidazolecarboxamide formyltransferase (EC 2.1.2.3), encoded by purH [ECW_m4366].
- H2O + IMP <-> 5-Formamido-1-(5-phospho-D-ribosyl)imidazole-4-carboxamide in the cytosol. IMP cyclohydrolase (EC 2.1.2.3, 3.5.4.10), encoded by purH [ECW_m4366].
- ATP + Formate + N1-(5-Phospho-D-ribosyl)glycinamide -> ADP + N2-Formyl-N1-(5-phospho-D-ribosyl)glycinamide + H+ + Phosphate in the cytosol. GAR transformylase-T (EC 2.1.2.-), encoded by purT [ECW_m2023].
- (S)-Dihydroorotate + Menaquinone 8 -> Menaquinol 8 + Orotate in the cytosol. Dihydroorotic acid (menaquinone-8), encoded by pyrD [ECW_m1055].
- H+ + Orotidine 5'-phosphate -> CO2 + UMP in the cytosol. Orotidine-5'-phosphate decarboxylase (EC 4.1.1.23), encoded by pyrF [ECW_m1375].
- 5-amino-1-(5-phospho-D-ribosyl)imidazole-4-carboxylate + L-Aspartate + ATP -> (S)-2-[5-Amino-1-(5-phospho-D-ribosyl)imidazole-4-carboxamido]succinate + ADP + H+ + Phosphate in the cytosol. Phosphoribosylaminoimidazolesuccinocarboxamide synthase (EC 6.3.2.6), encoded by purC [ECW_m2698].
- (S)-2-[5-Amino-1-(5-phospho-D-ribosyl)imidazole-4-carboxamido]succinate <-> 5-Amino-1-(5-Phospho-D-ribosyl)imidazole-4-carboxamide + Fumarate in the cytosol. Adenylosuccinate lyase (EC 4.3.2.2), encoded by purB [ECW_m1239].
- N6-(1,2-Dicarboxyethyl)-AMP <-> AMP + Fumarate in the cytosol. Adenylsuccinate lyase (EC 4.3.2.2), encoded by purB [ECW_m1239].
- (S)-Dihydroorotate + Fumarate -> Orotate + Succinate in the cytosol. Fumarate dependent DHORD (EC 1.3.98.1), no gene assigned.
- 5-amino-1-(5-phospho-D-ribosyl)imidazole-4-carboxylate + L-Aspartate + ATP <-> (S)-2-[5-Amino-1-(5-phospho-D-ribosyl)imidazole-4-carboxamido]succinate + ADP + H+ + Phosphate in the cytosol. Phosphoribosylaminoimidazolesuccinocarboxamide synthase (EC 6.3.2.6), encoded by hyfH [ECW_m2711].
- L-Aspartate + GTP + IMP -> N6-(1,2-Dicarboxyethyl)-AMP + GDP + 2 H+ + Phosphate in the cytosol. Adenylosuccinate synthase (EC 6.3.4.4), encoded by purA [ECW_m4539].
- GMP + 2 H+ + NADPH -> IMP + NADP+ + Ammonium in the cytosol. GMP reductase (EC 1.7.1.7), encoded by guaC [ECW_m0102].
- H2O + IMP + NAD+ -> H+ + NADH + Xanthosine 5'-phosphate in the cytosol. IMP dehydrogenase (EC 1.1.1.205), encoded by guaB [ECW_m2732].
- ATP + L-Glutamine + H2O + Xanthosine 5'-phosphate -> AMP + L-Glutamate + GMP + 2 H+ + Diphosphate in the cytosol. GMP synthase (EC 6.3.5.2), encoded by guaA [ECW_m2731].